SPTLC2 (serine palmitoyltransferase long chain base subunit 2)
Homo sapiens, PhosphoSitePlus regulatory sites

Protein type: EC 2.3.1.50; Lipid Metabolism - sphingolipid; Membrane protein, integral; Transferase
UniProt: O15270

Modified sites with a known effect (1):
- S384 phosphorylation: FTKSFGAsGGYIGGK | domain Aminotran_1_2 | function: enzymatic activity, induced | PMID 25567748
